MNXR133935: D-amino-acid oxidase

Reaction: 3-(4-hydroxyphenyl)pyruvate + NH4(+) + H2O2 = D-tyrosine + O2 + H2O
Mass and charge balanced.
EC numbers: 1.4.3.3 (D-amino-acid oxidase)

The same reaction in each source database:
- Rhea 70959: D-tyrosine + O2 + H2O = 3-(4-hydroxyphenyl)pyruvate + H2O2 + NH4(+)
- SABIO-RK 9717: H2O + O2 + D-Tyrosine = NH3 + H2O2 + 3-(4-Hydroxyphenyl)pyruvate
